Organism: Homo sapiens
Source: DisGeNet, disease

Members (5):
1. CSF3, GNRH1, IFNA2, IL6, OXT

Category: Generalized Headache